Primary localized cutaneous amyloidosis
KEGG disease H01217
Category: Skin disease

Primary localized cutaneous amyloidosis (PLCA) is a chronic itchy skin disorder associated with amyloid deposits in the superficial dermis. It is a purely cutaneous disease with no association with systemic forms of amyloidosis. Clinically, skin lesions comprise small, flat-top papules (lichen amyloidosis) or brown-gray macules (macular amyloidosis). PLCA is relatively common in South America and Asia, and some cases have an autosomal dominant family history (familial PLCA, FPLCA). The genetic basis of FPLCA involves mutations in the OSMR and IL31RA genes. Both belong to the family of interleukin (IL)-6 family cytokine receptors.

[Genes]
  (PLCA1) OSMR (oncostatin M receptor)
  (PLCA2) IL31RA (interleukin 31 receptor A)
  (PLCA3) GPNMB (glycoprotein nmb)

[Pathways]
  Cytokine-cytokine receptor interaction (hsa04060)
  PI3K-Akt signaling pathway (hsa04151)
  JAK-STAT signaling pathway (hsa04630)

[Networks]
  JAK-STAT signaling (nt06518)

[Classification]
  Human diseases in ICD-11 classification > 05 Endocrine, nutritional or metabolic diseases > Metabolic disorders > Other metabolic disorders > 5D00  Amyloidosis
  Pathway-based classification of diseases > Signal transduction > nt06518  JAK-STAT signaling

[Cross-references]
  ICD-11: 5D00.0
  MeSH: C562642
  OMIM: 105250 613955 617920

[References]
  Tanaka A et al. The molecular skin pathology of familial primary localized cutaneous amyloidosis. Exp Dermatol 19:416-23 (2010) PMID:20507362 [description, gene]
  Arita K et al. A novel OSMR mutation in familial primary localized cutaneous amyloidosis in a Japanese family. J Dermatol Sci 55:64-5 (2009) PMID:19375894 [OSMR]
  Lin MW et al. Novel IL31RA gene mutation and ancestral OSMR mutant allele in familial primary cutaneous amyloidosis. Eur J Hum Genet 18:26-32 (2010) PMID:19690585 [OSMR IL31RA]
  Yang CF et al. Loss of GPNMB Causes Autosomal-Recessive Amyloidosis Cutis Dyschromica in Humans. Am J Hum Genet 102:219-232 (2018) PMID:29336782 [GPNMB]
